Regulon: RbsR regulon
Species: Photorhabdus luminescens subsp. laumondii TTO1
Database: RegPrecise 3
Biological process: Ribose utilization
Effector: Ribose
Regulator family: LacI
Regulator locus tag: plu0060
Regulog: RbsR - Enterobacteriales
Regulator type: Transcription factor
Regulation mode: repressor
Size: 6 genes in 1 operons
Method: comparative genomics reconstruction; positions are relative to the first gene's start codon

Regulated operons:
Operon rbsD-rbsA-rbsC-rbsB-rbsK-rbsR
  Sites: TTATCGAAACGTTTCGATAG at -110 (score 6.2); ATAGCGAAACGTTTCGCTAA at -32 (score 6.9)
  rbsD (plu0055): D-ribose pyranase (D-ribose mutarotase) (EC 5.5.1.n1)
  rbsA (plu0056): Ribose ABC transport system, ATP-binding protein RbsA (TC 3.A.1.2.1)
  rbsC (plu0057): Ribose ABC transport system, permease protein RbsC (TC 3.A.1.2.1)
  rbsB (plu0058): Ribose ABC transport system, periplasmic ribose-binding protein RbsB (TC 3.A.1.2.1)
  rbsK (plu0059): Ribokinase (EC 2.7.1.15)
  rbsR (plu0060): Transcriptional repressor of ribose utilization, LacI family
